MNXR202066: reaction in the MetaNetX namespace

Reaction: 2-(5Z,8Z,11Z,14Z)-eicosatetraenoyl-sn-glycero-3-phosphocholine (MNXM1369680) + a fatty acid (MNXM1371144) = 1-acyl-2-(5Z,8Z,11Z,14Z-eicosatetraenoyl)-sn-glycero-3-phosphocholine (MNXM146777) + H2O (WATER)
Not balanced or not checked.
Compounds:
- 2-(5Z,8Z,11Z,14Z)-eicosatetraenoyl-sn-glycero-3-phosphocholine (MNXM1369680; chebi:76079), C28H50NO7P, charge 0, SMILES CCCCC/C=C\C/C=C\C/C=C\C/C=C\CCCC(=O)O[C@H](CO)COP(=O)([O-])OCC[N+](C)(C)C
- a fatty acid (MNXM1371144; chebi:28868), CO2*, charge -1, SMILES [*]C(=O)[O-]
- 1-acyl-2-(5Z,8Z,11Z,14Z-eicosatetraenoyl)-sn-glycero-3-phosphocholine (MNXM146777; chebi:75063), C29H49NO8P*, charge 0, SMILES [*]C(=O)OC[C@H](COP(=O)([O-])OCC[N+](C)(C)C)OC(=O)CCC/C=C\C/C=C\C/C=C\C/C=C\CCCCC
- H2O (WATER; mnx:WATER), H2O, charge 0, SMILES [H]O[H]

The same reaction in each source database:
- Rhea 74247: 1-acyl-2-(5Z,8Z,11Z,14Z-eicosatetraenoyl)-sn-glycero-3-phosphocholine + H2O = 2-(5Z,8Z,11Z,14Z)-eicosatetraenoyl-sn-glycero-3-phosphocholine + a fatty acid + H(+)
